Automatic matches of the figure's words to Homo sapiens gene names (unchecked): MYD88, IRAK4, TRAF6, TLR4, MPO

Caption: Proposed mechanism of Peiminine in mitigating TNBS-induced colitis in mice through TLR4-mediated NF̙kB pathway. The image was created using BioRender.com
Paper: Peiminine attenuates inflammatory bowel disease by suppressing TLR4 mediated NFƙB pathway: an integrated network pharmacology and experimental validation. Bhagyabhumi Shah, et al. Sci Rep. 2026;16(NA). PMC13216634, F10
Pathway figure: Peiminine in mitigating TNBS-induced colitis in mice through TLR4-mediated NF̙kB pathway
